MutS homologs
Organism: Homo sapiens
Source: HGNC, mainclass

Members (5):
MSH2, MSH3, MSH4, MSH5, MSH6